Lipopolysaccharide biosynthesis 2 (SEED subsystem)

Functional roles, each with the reactions it catalyses.

UDP-N-acetylglucosamine 2-epimerase (EC 5.1.3.14)
  rxn00292: H2O + UDP-N-acetylglucosamine => UDP + H+ + N-Acetyl-D-mannosamine
  rxn00297: UDP-N-acetylglucosamine <=> UDP-N-acetyl-D-mannosamine
UDP-N-acetyl-D-mannosamine dehydrogenase (EC 1.1.1.-)
  rxn02377: H2O + 2 NAD + UDP-N-acetyl-D-mannosamine <=> 2 NADH + 3 H+ + UDP-N-acetyl-D-mannosaminouronate
Glucose-1-phosphate thymidylyltransferase (EC 2.7.7.24)
  rxn01675: H+ + Glucose-1-phosphate + TTP <=> PPi + dTDPglucose
dTDP-glucose 4,6-dehydratase (EC 4.2.1.46)
  rxn01997: dTDPglucose => H2O + dTDP-4-oxo-6-deoxy-D-glucose
Lipopolysaccharide biosynthesis protein RffA
  rxn01999: 2-Oxoglutarate + dTDP-4-amino-4,6-dideoxy-D-glucose <=> L-Glutamate + dTDP-4-oxo-6-deoxy-D-glucose
Undecaprenyl-phosphate N-acetylglucosaminyl 1-phosphate transferase (EC 2.7.8.-)
  rxn08040: UDP-N-acetylglucosamine + Undecaprenylphosphate <=> UMP + Undecaprenyl diphospho N-acetyl-glucosamine
  rxn10307: 24 UDP-N-acetylglucosamine + Palmitoyllipoteichoic acid (n=24), linked, unsubstituted <=> 24 UDP + 24 H+ + Palmitoyllipoteichoic acid (n=24), linked, N-acetyl-D-glucosamine
  rxn10308: 24 UDP-N-acetylglucosamine + Myristoyllipoteichoic acid (n=24), linked, unsubstituted <=> 24 UDP + 24 H+ + Myristoyllipoteichoic acid (n=24), linked, N-acetyl-D-glucosamine
  rxn10309: 24 UDP-N-acetylglucosamine + Stearoyllipoteichoic acid (n=24), linked, unsubstituted <=> 24 UDP + 24 H+ + Stearoyllipoteichoic acid (n=24), linked, N-acetyl-D-glucosamine
  rxn10310: 24 UDP-N-acetylglucosamine + Isoheptadecanoyllipoteichoic acid (n=24), linked, unsubstituted <=> 24 UDP + 24 H+ + Isoheptadecanoyllipoteichoic acid (n=24), linked, N-acetyl-D-glucosamine
  rxn10311: 24 UDP-N-acetylglucosamine + Anteisoheptadecanoyllipoteichoic acid (n=24), linked, unsubstituted <=> 24 UDP + 24 H+ + Anteisoheptadecanoyllipoteichoic acid (n=24), linked, N-acetyl-D-glucosamine
  rxn10312: 24 UDP-N-acetylglucosamine + Isotetradecanoyllipoteichoic acid (n=24), linked, unsubstituted <=> 24 UDP + 24 H+ + Isotetradecanoyllipoteichoic acid (n=24), linked, N-acetyl-D-glucosamine
  rxn10313: 24 UDP-N-acetylglucosamine + Isopentadecanoyllipoteichoic acid (n=24), linked, unsubstituted <=> 24 UDP + 24 H+ + Isopentadecanoyllipoteichoic acid (n=24), linked, N-acetyl-D-glucosamine
  rxn10314: 24 UDP-N-acetylglucosamine + Anteisopentadecanoyllipoteichoic acid (n=24), linked, unsubstituted <=> 24 UDP + 24 H+ + Anteisopentadecanoyllipoteichoic acid (n=24), linked, N-acetyl-D-glucosamine
  rxn10315: 24 UDP-N-acetylglucosamine + Isohexadecanoyllipoteichoic acid (n=24), linked, unsubstituted <=> 24 UDP + 24 H+ + Isohexadecanoyllipoteichoic acid (n=24), linked, N-acetyl-D-glucosamine
Lipopolysaccharide biosynthesis protein RffC
  rxn09289: Acetyl-CoA + dTDP-4-amino-4,6-dideoxy-D-glucose <=> CoA + H+ + dTDP-4-acetamido-4,6-dideoxy-D-galactose

Class: Experimental Subsystems > Clustering-based subsystems